Equation: styrene oxide = 2-phenylacetaldehyde
Left side:
- styrene oxide: CHEBI:17907; formula C8H8O, charge 0; SMILES c1ccc(C2CO2)cc1
Right side:
- 2-phenylacetaldehyde [phenylacetaldehyde]: CHEBI:16424; formula C8H8O, charge 0; SMILES O=CCc1ccccc1
Reaction SMILES (left to right): C1=CC=C(C2CO2)C=C1>>[H]C(=O)CC1=CC=CC=C1
Status: approved, chemically balanced.

Enzymes curated in Swiss-Prot (1 proteins, 1 organisms):
- Pseudomonas fluorescens: styC (O06836; experimental; PMID:9172343)

Literature: PMID:16348047

Enzyme classification: EC 5.3.99.7, styrene-oxide isomerase
Gene Ontology function: GO:0018846 styrene-oxide isomerase activity
Cross-references: KEGG R02615; MetaCyc STYRENE-OXIDE-ISOMERASE-RXN
Rhea entry RHEA:21604.
